Level of organisation: Cellular
Cell type: gonadotropin releasing neuron
Organ: hypothalamus
Component: process hormone secretion (GO:0046879), object Gonadotropin Releasing Hormone (D007987), action increased
Upstream events: Decrease, E2 blood concentrations at hypothalamus; Suppression, Estrogen receptor (ER) activity; Increased Kisspeptin levels in anteroventral periventricular nucleus (AVPV)
Downstream events: Increased, secrection of FSH from anterior pituitary; Increased, secretion of LH from anterior pituitary; Increase, Gonadotropins concentration in plasma
Taxa (evidence): mammals (moderate)
Life stages: Adult, reproductively mature (moderate), Juvenile (moderate)
Sex: Unspecific (high)

Name: Increased, secretion of GnRH from hypothalamus
Key event 1047, AOP-Wiki

Part of:
- Antiestrogen activity leading to ovarian adenomas and granular cell tumors in the mouse (AOP 165, as key event)
- Hypothalamus estrogen receptors activity suppression leading to ovarian cancer via ovarian epithelial cell hyperplasia (AOP 440, as key event)
- Activation, estrogen receptor alpha leads to persistent vaginal cornification via increased kisspeptin release (AOP 623, as key event)
- Activation, estrogen receptor alpha leads to increased uterine weight via earlier proliferation of cells of the uterine lining (AOP 637, as key event)
- Activation, estrogen receptor alpha leads to precocious puberty via increased kisspeptin release (AOP 639, as key event)
- Activation, estrogen receptor alpha leads to decreased fertility via prolonged estrus cycle (AOP 640, as key event)

How it works:
Gonadotropin-releasing hormone (GnRH) is a key signalling hormone in the hypothalamus- pituitary-gonadal (HPG) axis in mammals produced by the hypothalamus. Gonadotropin-releasing hormone is a peptide hormone composed of 10 amino acids (Hassanein et al. 2024). The C terminal (Pro-Gly-NH2) is involved in receptor binding, with the N-terminal (pGlu-His-Trp-Ser) involved in receptor activation (Hassanein et al. 2024). Increased levels of GnRH occur due to increased secretion from the hypothalamus.

How it is measured or detected:
GnRH can be measured via immunoassay or Western blotting, with immunoassay the preferred technique. Studies that utilized immunoassay include (Clarkson et al. 2008; Kriszt et al. 2015; Bo et al. 2022), and include commercially available ELISA kits (e.g. Elabscience E-EL-0071 (universal; no cross-species reactivity); Assay Genie HUFI02509 (human); Cusabio CSB-E06880h (human); Biomatik EKC39138-96T (rat)). Mention of trade names or commercial products does not constitute endorsement or recommendation for use.
Real time PCR can be used to measure GnRH transcript abundance, which is an indirect – and only semi-quantitative indicator of GnRH hormone levels (studies that utilized this approach include Wang et al. 2014; Kriszt et al. 2015; Zhou et al. 2023).

Taxonomic applicability:
Life Stage: Adult, reproductively mature, juveniles.
Sex: Applies to both males and females as both sexes require GnRH signalling for regulation of various hormone pathways.
Taxonomic: Primarily studied in laboratory rodents and humans. Plausible for most mammals due to conserved hormone pathways regulating hypothalamus-pituitary-gonadal axis processes. GnRH widespread among vertebrates, including amphibians, reptiles, birds, and mammals (Duan and Allard 2020).

References:
Bo T, Liu M, Tang L, Lv J, Wen J, Wang D. 2022. Effects of High-Fat Diet During Childhood on Precocious Puberty and Gut Microbiota in Mice. Frontiers in Microbiology 13: 930747.
Clarkson J, d’Anglemont de Tassigny X, Moreno AS, Colledge WH, Herbison AE. 2008. Kisspeptin–GPR54 signaling is essential for preovulatory gonadotropin-releasing hormone neuron activation and the luteinizing hormone surge. Journal of Neuroscience 28(35): 8691–8697.
Duan C, Allard J. 2020. Gonadotropin-releasing hormone neuron development in vertebrates. General and Comparative Endocrinology. 292: 113465
Hassanein, E.M., Szelényi, Z., Szenci, O. 2024. Gonadotropin-Releasing Hormone (GnRH) and Its Agonists in Bovine Reproduction I: Structure, Biosynthesis, Physiological Effects, and Its Role in Estrous Synchronization. Animals 14: 1473.
Kriszt R, Winkler Z, Polyak A, Kuti D, Molnar C, Hrabovszky E, Kallo I, Szoke Z, Ferenczi S, Kovacs KJ. 2015. Xenoestrogens Ethinyl Estradiol and Zearalenone Cause Precocious Puberty in Female Rats via Central Kisspeptin Signaling. Endocrinology 156(11): 3996-4007.
Wang X, Chang F, Bai Y, Chen F, Zhang J, Chen L. 2014. Bisphenol A enhances kisspeptin neurons in anteroventral periventricular nucleus of female mice. Journal of Endocrinology 28(35): 201-213.
Zhou L, Ren Y, Li D, Zhou W, Li C, Wang Q, Yang X. 2023. Timosaponin AIII attenuates precocious puberty in mice through downregulating the hypothalamic-pituitary-gonadal axis. Acta Biochimica Polonica 70(1): 183-190.
NOTE: Italics indicate edits from John Frisch January 2026. A full list of updates can be found in the Change Log on the View History page.